Organism: Methanothermobacter thermautotrophicus (strain ATCC 29096 / DSM 1053 / JCM 10044 / NBRC 100330 / Delta H) (Methanobacterium thermoautotrophicum)

Sub-pathway: glycine from L-serine
Step 1 of 1: Serine hydroxymethyltransferase, gene glyA (MTH_1380), UniProt O27433, EC 2.1.2.-
  5,10-methylenetetrahydromethanopterin + glycine + H2O = 5,6,7,8-tetrahydromethanopterin + L-serine [RHEA:47104]
  Cofactors: pyridoxal 5'-phosphate
  Location: Cytoplasm
  Evidence for the pathway: by sequence model

Pathway: glycine biosynthesis (amino-acid biosynthesis) in Methanothermobacter thermautotrophicus (strain ATCC 29096 / DSM 1053 / JCM 10044 / NBRC 100330 / Delta H) (Methanobacterium thermoautotrophicum).
